Pathway figure: Biosynthetic pathway for polyketides production and main engineering targets
Paper: Current Challenges and Opportunities in Non-native Chemical Production by Engineered Yeasts. Jiwon Kim, et al. Front Bioeng Biotechnol. 2020;8:594061. PMC7767886, F3
Possible Homo sapiens genes, matched automatically to the figure's text: PAEP, CYP19A1, TYR, CYB5A, ACE

Caption: Biosynthetic pathway for polyketides production and main engineering targets. (A) A pathway for triacetic acid lactone production. (B) A pathway for the production of ρ-coumaric acid, resveratrol, and naringenin. The genes used specifically for the production ρ-coumaric acid, resveratrol, and naringenin are indicated with green, blue, and red colors, respectively. PDC, pyruvate decarboxylase; ALD5, aldehyde dehydrogenase 5; ACS1, acetyl-CoA synthase 1; ACC1, acetyl-CoA carboxylase; Gh2-PS, Gerbera hybrida 2-pyrone synthase; Induc. Bbxfpk, Induc. Ckpta, The inducible phosphoketolase (PHK) pathway including a Bifidobacterium breve phosphoketolase (Bbxfpk) and a Clostridium kluyveri phosphotransacetylase (Ckpta); ARO3, DAHP synthase; ARO4K229L, ARO4K221L, L-tyrosine-feedback-insensitive DAHP synthase; ARO1, pentafunctional arom protein; EcaroL, Escherichia coli shikimate kinase; ARO2, chorismate synthase; ARO7G141S, L-tyrosine-feedback-insensitive chorismate mutase; PHA2, prephenate dehydratase; MtPDH1, Medicago truncatula prephenate dehydrogenase; AtC4H, Arabidopsis thaliana cinnamic acid hydroxylase; AtPAL2, A. thaliana phenylalanine ammonia lyase; AtATR2, A. thaliana cytochrome P450 reductase; CYB5, Cytochrome b5; FjTAL, Flavobacterium johnsoniae tyrosine ammonia lyase; SeSam8, Saccharothrix espanaensis tyrosine amino lyase; AtCL2, Nt4CL, Arabidopsis thaliana, Nicotiana tabacum 4-coumaroyl-CoA ligase; VvVST1, Vitis vinifera resveratrol synthase; SeACS1L641P, Salmonella enteric acetyl-CoA synthetase; HsPK1, Huperiza serrata chalcone synthase; gpd1, Glycerol-1-phosphatase; gal7, galactose-1-phosphate uridyl transferase; gal10, UDP-glucose-4-epimerase; gal1, Galactokinase; gal80, transcriptional regulator; aro10, phenylpyruvate decarboxylase.
